SMAD5 (SMAD family member 5)
Signalling relations curated in SPIKE. Organism: Homo sapiens.

- Member of: R-SMAD (family)
- Interacts with: MTMR10 (Y2H) [PMID 15231748]; U2AF2 (IP) [PMID 15231748, 16713569]; SFPQ (Y2H) [PMID 15231748]; MEN1 (IP) [PMID 15150273]; SMAD4 (IP) [PMID 15231748, 16189514]; ACVR1 (IP) [PMID 16189514]; ANKRD13A (Y2H) [PMID 15231748]; CXXC5 (IP) [PMID 15231748, 16189514]; SF3B1 (Y2H) [PMID 15231748]; PTPN12 (Y2H) [PMID 15231748]; PPIL4 (IP) [PMID 15231748, 16189514]; NEDD4 (Y2H) [PMID 15231748]; TOB1 (IP) [PMID 16189514]; SMURF2 (Y2H) [PMID 15231748]; SMURF1 (Y2H) [PMID 15231748]; SNRNP70 (Y2H) [PMID 15231748]; SNRPA (IP) [PMID 15231748, 16189514]; CHMP3 (IP) [PMID 15231748, 16189514]; SOX5 (Y2H) [PMID 15231748]; SOX7 (Y2H) [PMID 15231748]; RYR2 (Y2H) [PMID 15231748]; WWP1 (IP) [PMID 15231748, 16713569]; RBM4 (IP) [PMID 15231748, 16189514]; PSMD11 (Y2H) [PMID 15231748]; HBG2 (Y2H) [PMID 15231748]
- Interacts with: PNKP (IP) [PMID 15231748, 16189514]; MBD1 (IP) [PMID 16713569]; SMAD1 (IP) [PMID 15231748, 16189514]; BCAT1 (IP) [PMID 15231748, 16189514]